Curated chemical-gene interactions, Comparative Toxicogenomics Database
Organism: Sus scrofa

Effects on cell and tissue processes:
- the compound results in decreased cholinesterase activity, in Plasma (PMID 32795450)

Compound: profenamine (MeSH C084820)
